Sodium channel protein type 7 subunit alpha (gene SCN7A, UniProt Q01118, HMDBP09087, locus 2q21-q23); also called Putative voltage-gated sodium channel subunit alpha Nax, Sodium channel protein cardiac and skeletal muscle subunit alpha, Sodium channel protein type VII subunit alpha

Organism: Homo sapiens
Location: Membrane; Multi-pass membrane protein
General function: Involved in ion channel activity
Specific function: Mediates the voltage-dependent sodium ion permeability of excitable membranes. Assuming opened or closed conformations in response to the voltage difference across the membrane, the protein forms a sodium-selective channel through which Na(+) ions may pass in accordance with their electrochemical gradient
Domains: Ion_trans (PF00520), Na_trans_assoc (PF06512)

Associated metabolites
Sodium

Gene Ontology
Component: macromolecular complex; voltage-gated sodium channel complex; sodium channel complex; cation channel complex; ion channel complex; cell part; protein complex; membrane
Function: cation channel activity; voltage-gated sodium channel activity; sodium channel activity; transporter activity; ion channel activity; ion transmembrane transporter activity; substrate-specific transmembrane transporter activity; transmembrane transporter activity
Process: transmembrane transport; establishment of localization; monovalent inorganic cation transport; sodium ion transport; cation transport; ion transport; transport

References
PMID 15815621, PMID 1317577